Reactions and enzymes of one metabolic pathway
-  (EC 2.4.1): UDP-alpha-D-glucose + podophyllotoxin = podophyllotoxin 7-glucoside + UDP + H+
   note: natural substrates
   ids: MetaCyc RXN-15491
-  (EC 2.4.1): UDP-alpha-D-glucose + 6-methoxypodophyllotoxin = 6-methoxypodophyllotoxin 7-glucoside + UDP + H+
   note: natural substrates
   ids: MetaCyc RXN-15492
-  (EC 2.4.1): UDP-alpha-D-glucose + 5'-demethoxy-6-methoxypodophyllotoxin = 5'-demethoxy-6-methoxypodophyllotoxin 7-glucoside + UDP + H+
   note: natural substrates
   ids: MetaCyc RXN-15493
-  (EC 3.2.1): podophyllotoxin 7-glucoside + H2O = podophyllotoxin + D-glucopyranose
   note: natural substrates
   ids: MetaCyc RXN-15507
-  (EC 3.2.1): 6-methoxypodophyllotoxin 7-glucoside + H2O = 6-methoxypodophyllotoxin + D-glucopyranose
   note: natural substrates
   ids: MetaCyc RXN-15506
Gene names in square brackets are Swiss-Prot proteins with that EC number.

Pathway: podophyllotoxin glucosides metabolism (MetaCyc pathway; reactions matched in BKMS-react)